# NorR regulon

Organism: Ralstonia pickettii 12J
Source: RegPrecise 3
Regulator type: Transcription factor
Regulation mode: activator (repressor)
Size: 2 genes in 2 operons
Method: comparative genomics reconstruction; positions are relative to the first gene's start codon

Regulated operons:
Operon norR
  Sites: CGGGGTAGAATTCACCGTC at -62 (score 4.6); CAAGGTATCTTTCACCCTT at -36 (score 4.5)
  norR (Rpic_4656): anaerobic nitric oxide reductase transcription regulator, Fis family
Operon norA
  Sites: CATGGTTGAAATGACCCTG at -167 (score 4.6); AAGGGTGAAAGATACCTTG at -147 (score 4.5); GACGGTGAATTCTACCCCG at -121 (score 4.6)
  norA (Rpic_4655): Nitric oxide-dependent regulator DnrN or NorA

Biological process: Nitrosative stress response
Effector: Nitric oxide
Regulator family: Fis
Regulator locus tag: Rpic_4656
Regulog: NorR - Ralstonia
